Relations of Homo sapiens SLC1A4 in PathBank, through Pathway Commons
Pathway Commons derived these pairs by rule from the database's reactions. Any PMIDs belong to those reactions, and may not test the pair.

SLC1A4 catalyses a step that follows the step catalysed by SCLY.
SLC1A4 catalyses a step that precedes the step catalysed by AARS1 [PMID 11824937]; AARS2 [PMID 11824937]; SLC38A4 [PMID 1348489, 7534987, 8954799, 10747860, 10891391, 10930503 and 10 more].